Regulon: sdpR regulon
Organism: Bacillus subtilis 168
Source: SubtiWiki
transcriptional regulator (ArsR family)
Regulator gene: transcriptional regulator of SdpC synthesis operon (ArsR family)
Locus: BSU_33790

Activated targets (4):
Operon fadN-fadA-fadE
  - fadN (BSU_32840), 3-hydroxyacyl-CoA dehydrogenase (acetoacetyl-CoA)
  - fadA (BSU_32830), acetyl-CoA C-acyltransferase
  - fadE (BSU_32820), acyl-CoA dehydrogenase
Operon fadM-fadN-fadA-fadE
  - fadM (BSU_32850), unknown

Repressed targets (2):
Operon sdpR-sdpI
  - sdpR (BSU_33790), transcriptional regulator (ArsR family)
  - sdpI (BSU_33780), immunity protein
